Automatic matches of the figure's words to Homo sapiens gene names (unchecked): AHR, PTGS1, MMP2, MMP9, MMP3, PTGS2, NOS2, F2, PPARA, CA1, INSR, PPARG, CBR1, RORC, ABCB1, ESR1, ABCG2, MPO, PTPRS, GPR35, EGFR

Caption: FMP-UC target network. (a) Distribution of FMP and UC targets. (b) FMP-compound-target-UC network, purple triangles representing shared targets between FMP and UC, Earth yellow octagons representing FMP compounds, and grass green representing herbs. (c) FMP-UC PPI network.
Paper: Mechanism of Fructus Mume Pills Underlying Their Protective Effects in Rats with Acetic Acid-Inducedulcerative Colitis via the Regulation of Inflammatory Cytokines and the VEGF-PI3K/Akt-eNOS Signaling Pathway. Zongying Xu, et al. Evid Based Complement Alternat Med. 2022;2022:4621131. PMC9129976, F4
Pathway figure: Fructus Mume Pills Underlying Their Protective Effects in Rats with Acetic Acid-Inducedulcerative Colitis via the Regulation of Inflammatory Cytokines and the VEGF-PI3K/Akt-eNOS Signaling Pathway
